Obidoxime Chloride
Cavia porcellus, Comparative Toxicogenomics Database, MeSH D009768

Interactions in context:
- [Atropine co-treated with Obidoxime Chloride] inhibits the reaction [Sarin results in decreased activity of ACHE protein] (PMID 31954867)
- [Atropine co-treated with pralidoxime co-treated with Obidoxime Chloride] inhibits the reaction [Sarin results in decreased activity of ACHE protein] (PMID 31954867)
- Obidoxime Chloride inhibits the reaction [Paraoxon results in decreased activity of ACHE protein] (PMID 20156534, 20971170)
- Obidoxime Chloride inhibits the reaction [Sarin results in decreased activity of ACHE protein] (PMID 20156534, 22230262)
- Obidoxime Chloride inhibits the reaction [VX-agent results in decreased activity of ACHE protein] (PMID 20599844)
- [Atropine co-treated with Obidoxime Chloride] inhibits the reaction [Sarin results in decreased activity of BCHE protein] (PMID 30217478, 31954867)
- [Atropine co-treated with pralidoxime co-treated with Obidoxime Chloride] inhibits the reaction [Sarin results in decreased activity of BCHE protein] (PMID 31954867)
- Obidoxime Chloride inhibits the reaction [VX-agent results in decreased activity of BCHE protein] (PMID 20599844)
